# TBX22 (T-box transcription factor 22)

Organism: Homo sapiens
Source: CollecTRI2
Regulator class: DNA-binding transcription factor
Content: signed links from curated resources and from text mining of abstracts (ExTRI2); counts in brackets are statements of an increase or a decrease

Activated targets (1):
- CFTR (CF transmembrane conductance regulator): ExTRI2; PMID 10656877, 9174362

Repressed targets (2):
- MSX2 (msh homeobox 2): SIGNOR (0 up, 3 down); PMID 20033915
- DLX5 (distal-less homeobox 5): SIGNOR (0 up, 3 down); PMID 20033915

Targets with no sign in the literature, given a positive sign by the database's default rules (1):
- SP7 (Sp7 transcription factor): ExTRI2; PMID 34857492
